N-terminal glycyl-L-lysyl-L-glutamyl-[protein] (cpd42835) in ModelSEED biochemistry

Consumed in:
- 3 S-Adenosyl-L-methionine + N-terminal glycyl-L-lysyl-L-glutamyl-[protein] <=> 3 S-Adenosyl-homocysteine + 3 H+ + N-terminal N,N,N-trimethyl-glycyl-L-lysyl-L-glutamyl-[protein] (rxn54468)
- S-Adenosyl-L-methionine + N-terminal glycyl-L-lysyl-L-glutamyl-[protein] <=> S-Adenosyl-homocysteine + H+ + N-terminal N-methyl-glycyl-L-lysyl-L-glutamyl-[protein] (rxn54469)